MNXR99697: Lacto-N-fucopentaosyl III ceramide exchange

Reaction: a neolactoside III(3)-alpha-Fuc-nLc4Cer [side 1] = a neolactoside III(3)-alpha-Fuc-nLc4Cer [side 2]
Mass and charge balanced. Transport between compartments.
Compounds:
- a neolactoside III(3)-alpha-Fuc-nLc4Cer (MNXM13369; chebi:90379), C36H60N2O27*2, charge 0, SMILES [*]C(=O)N[C@@H](CO[C@@H]1O[C@H](CO)[C@@H](O[C@@H]2O[C@H](CO)[C@H](O)[C@H](O[C@@H]3O[C@H](CO)[C@@H](O[C@@H]4O[C@H](CO)[C@H](O)[C@H](O)[C@H]4O)[C@H](O[C@@H]4O[C@@H](C)[C@@H](O)[C@@H](O)[C@@H]4O)[C@H]3NC(C)=O)[C@H]2O)[C@H](O)[C@H]1O)[C@@H]([*])O

The same reaction in each source database:
- BiGG EX_fucgal14acglcgalgluside_cho_e (Lacto-N-fucopentaosyl III ceramide exchange): Lacto-N-fucopentaosyl III ceramide [model boundary] = Lacto-N-fucopentaosyl III ceramide [extracellular]
- BiGG FUCGAL14ACGLCGALGLUSIDEte_cho (Blood group intracellular transport): Lacto-N-fucopentaosyl III ceramide [cytosol] = Lacto-N-fucopentaosyl III ceramide [extracellular]
- BiGG FUCGAL14ACGLCGALGLUSIDEtg_cho (Blood group intracellular transport): Lacto-N-fucopentaosyl III ceramide [cytosol] = Lacto-N-fucopentaosyl III ceramide [Golgi]
